Curated chemical-gene interactions, Comparative Toxicogenomics Database
Organism: Oryzias latipes

Effects on cell and tissue processes:
- [bisphenol A affects amino acid metabolic process] which results in increased abundance of the compound, in Ovary (PMID 37581432)

Compound: Ornithine (MeSH D009952)
